AARS1: pathway-derived functional interactions
Reactome functional interaction network. Organism: Homo sapiens.

- AARS1 is acted on by [expression control] CEBPB.